Organism: Shewanella baltica (strain OS195)

Sub-pathway: sulfite from sulfate
Step 1 of 3: Sulfate adenylyltransferase subunit 2, gene cysD (Sbal195_0962), UniProt A9L389, EC 2.7.7.4
  sulfate + ATP + H(+) = adenosine 5'-phosphosulfate + diphosphate [RHEA:18133]
  Evidence for the pathway: by sequence model
Step 2 of 3: Adenylyl-sulfate kinase, gene cysC (Sbal195_0965), UniProt A9L392, EC 2.7.1.25
  adenosine 5'-phosphosulfate + ATP = 3'-phosphoadenylyl sulfate + ADP + H(+) [RHEA:24152]
  Evidence for the pathway: by sequence model

Sub-pathway: hydrogen sulfide from sulfite (NADPH route)
Step 1 of 1: Sulfite reductase [NADPH] hemoprotein beta-component, gene cysI (Sbal195_0954), UniProt A9L2P8, EC 1.8.1.2
  hydrogen sulfide + 3 NADP(+) + 3 H2O = sulfite + 3 NADPH + 4 H(+) [RHEA:13801]
  Cofactors: siroheme, [4Fe-4S] cluster
  Function: Component of the sulfite reductase complex that catalyzes the 6-electron reduction of sulfite to sulfide. This is one of several activities required for the biosynthesis of L-cysteine from sulfate.
  Evidence for the pathway: by sequence model

Pathway: hydrogen sulfide biosynthesis (sulfur metabolism) in Shewanella baltica (strain OS195).
